Possible Homo sapiens genes, matched automatically to the figure's text: MAVS, IFIH1, IFNA1

Caption: Overview of the MDA5 Pathway. MDA5 comprises two N terminal CARD domains, a central helicase domain, and a C terminal domain (CTD). Both the helicase domain and the CTD are involved in RNA binding. MDA5 recognises synthetic RNAs, such as poly I:C, viral RNAs, and endogenous RNAs. Length and secondary structure are likely to be key determinants of MDA5 activation, which has been suggested to be mediated by multimerisation of the protein on RNA agonists. This results in the clustering of multiple CARD domains, which, in turn, allows the engagement of MAVS. Activation of this adaptor protein triggers a signalling cascade involving TBK1 and IRF3, leading to transcriptional induction of the genes encoding type I IFNs and other antiviral genes. CARD, caspase activation and recruitment domain; MAVS, mitochondrial antiviral signalling protein.
Paper: A Balancing Act: MDA5 in Antiviral Immunity and Autoinflammation. Antonio Gregorio Dias Junior, et al. Trends Microbiol. 2019 Jan;27(1):75-85. PMC6319154, Figure 1
Pathway figure: Overview of the MDA5 Pathway
